Terpenoid metabolism

Organism: Toxoplasma gondii ME49
Source: Library of Apicomplexan Metabolic Pathways (LAMP)

Terpenoids are produced from the 5-carbon isoprene units, isopentenyl diphosphate and dimethylallyl diphosphate (isoprenoids metabolism). Terpenoids are used as precursors for production of sterols and steroids in animals. Some proteins have terpenoid moieties attached to them in order to enhance their attachment to membranes. This pathway produces polyprenyl pyrophosphate, undecaprenyl pyrophosphate and prenylated proteins such as S-geranylgeranyl protein as the end products of the pathway. This pathway is identical to terpenoid metabolism pathway in MPMP and all enzymes annotated in Plasmodium falciparum genome have orthologs in Toxoplasma gondii.

Sources and fates of metabolites:
- substrate S-adenosylmethionine, from Methionine metabolism
- product S-adenosylhomocysteine, used in Methionine metabolism
- substrate Dimethylallyl-PP, from Isoprenoids metabolism
- product Farnesyl-PP, used in N-glycan biosynthesis
- substrate Isopentenyl-PP, from Isoprenoids metabolism

Enzymes:
- Methyltransferase, MiaB; EC Number: 2.1.1.-; Gene id: TGME49_273140
- Protein-S-isoprenylcysteine O-methyltransferase; EC Number: 2.1.1.100; Gene id: TGME49_306470; Protein localisation: Membrane; Localisation data source: GO annotation
- Farnesylpyrophosphate synthase (Dimethylallyl-PP transferase/Geranyl transferase); EC Number: 2.5.1.1; 2.5.1.10; Gene id: TGME49_224490
- Protein farnesyltransferase; EC Number: 2.5.1.29; 2.5.1.58; Gene id: TGME49_200370
- trans-pentaprenyltranstransferase/trans-hexaprenyltranstransferase/trans-octaprenyltranstransferase; EC Number: 2.5.1.30; 2.5.1.82; 2.5.1.84; Gene id: TGME49_269430
- di-trans,poly-cis-decaprenylcistransferase; EC Number: 2.5.1.31; Gene id: TGME49_316770
- Protein geranylgeranyltransferase type I; EC Number: 2.5.1.59; Gene id: TGME49_316270
- Protein geranylgeranyltransferase type II; EC Number: 2.5.1.60; Gene id: TGME49_214170; Protein localisation: Plasma membrane; Localisation data source: Previous publication
- Protein geranylgeranyltransferase type II; EC Number: 2.5.1.60; Gene id: TGME49_278230
- tRNA isopentenyltransferase; EC Number: 2.5.1.75; Gene id: TGME49_312520
- Inorganic diphosphatase; EC Number: 3.6.1.1; Gene id: TGME49_283830; Protein localisation: Peroxisome; Localisation data source: Previous publication
